Regulon: RIM101 regulon
Organism: Candida albicans SC5314
Source: YEASTRACT+ (part 1 of 4)
Targets: 4099 genes: 4 with DNA binding evidence, 4099 with expression evidence, 4 with both
Sign: positive means that the factor raises the gene's expression
Systematic name: C1_14340C_A
Product: alkaline-responsive transcriptional regulator

EMSA (direct evidence; PMID 12912891). Strain SC5314. Condition: Control. Genes bound (1):
PHR1

EMSA (direct evidence; PMID 16963637). Strain SC5314. Condition: Control. Genes bound (1):
PHR2

EMSA (direct evidence; PMID 18503007). Strain SC5314. Condition: in vitro. Genes bound (2):
CFL2, FRP1

lacZ - wt vs mutant promoter sequence (direct evidence; PMID 18503007). Strain SC5314. Condition: Alkaline pH (8.0). Genes positively regulated (2):
CFL2, FRP1

Northern blot - wt vs TF mutant (indirect evidence; PMID 10629054). Strain SC5314. Condition: Alkaline pH (8.0). Genes positively regulated (2):
PHR1, PRA1

Northern blot - wt vs TF mutant (indirect evidence; PMID 10848590). Strain SC5314. Condition: Acidic pH (4.0). Genes positively regulated (1):
PHR1

Northern blot - wt vs TF mutant (indirect evidence; PMID 10848590). Strain SC5314. Condition: Acidic pH (4.0). Genes negatively regulated (1):
PHR2

Microarray analysis - wt vs TF mutant (indirect evidence; PMID 12912891). Strain SC5314. Condition: Alkaline pH (7.5). Genes negatively regulated (13):
CCP1, CHA1, ECM331, FET99, FRE7, GIT1, MNN1, MNN4, PGA23, PHO113, PHO87, PHR2, RBR1

Microarray analysis - wt vs TF mutant (indirect evidence; PMID 12912891). Strain SC5314. Condition: Alkaline pH (7.5). Genes positively regulated (9):
CFL5, CSA1, ENA2, FRP1, PHO8, PHR1, PRA1, RIM101, SKN1

Northern blot - wt vs TF mutant (indirect evidence; PMID 14617819). Strain SC5314. Condition: Osmotic stress (0.3mM NaCl). Genes positively regulated (1):
SOD5

Northern blot - wt vs TF mutant (indirect evidence; PMID 14617819). Strain SC5314. Condition: Alkaline pH (8.0). Genes positively regulated (1):
SOD5

Northern blot - wt vs TF mutant (indirect evidence; PMID 14617819). Strain SC5314. Condition: Serum (37oC). Genes positively regulated (1):
SOD5

Microarray analysis - wt vs TF overexpression (indirect evidence; PMID 15189998). Strain SC5314. Condition: Acidic pH (4.5). Genes positively regulated (1):
PHR1

Microarray analysis - wt vs TF overexpression (indirect evidence; PMID 15189999). Strain SC5314. Condition: Acidic pH (4.5). Genes positively regulated (1):
HWP1

Microarray analysis - wt vs TF overexpression (indirect evidence; PMID 15190000). Strain SC5314. Condition: Acidic pH (4.5). Genes positively regulated (1):
ALS1

Microarray analysis - wt vs TF overexpression (indirect evidence; PMID 15190001). Strain SC5314. Condition: Acidic pH (4.5). Genes positively regulated (1):
PGA13

Microarray analysis - wt vs TF overexpression (indirect evidence; PMID 15190002). Strain SC5314. Condition: Acidic pH (4.5). Genes positively regulated (1):
SKN1

Microarray analysis - wt vs TF overexpression (indirect evidence; PMID 15190003). Strain SC5314. Condition: Acidic pH (4.5). Genes positively regulated (1):
ALS5

Microarray analysis - wt vs TF overexpression (indirect evidence; PMID 15190004). Strain SC5314. Condition: Acidic pH (4.5). Genes positively regulated (1):
XOG1

Microarray analysis - wt vs TF overexpression (indirect evidence; PMID 15190005). Strain SC5314. Condition: Acidic pH (4.5). Genes positively regulated (1):
RBT1

Microarray analysis - wt vs TF overexpression (indirect evidence; PMID 15190006). Strain SC5314. Condition: Acidic pH (4.5). Genes positively regulated (1):
CRH11

Microarray analysis - wt vs TF mutant (indirect evidence; PMID 15190007). Strain SC5314. Condition: Alkaline pH (7.4). Genes positively regulated (1):
HWP1

Microarray analysis - wt vs TF mutant (indirect evidence; PMID 15190008). Strain SC5314. Condition: Alkaline pH (7.4). Genes positively regulated (1):
PHR2

Microarray analysis - wt vs TF overexpression (indirect evidence; PMID 15190009). Strain SC5314. Condition: Acidic pH (4.5). Genes negatively regulated (1):
RBR1

Microarray analysis - wt vs TF mutant (indirect evidence; PMID 15190010). Strain SC5314. Condition: Alkaline pH (7.4). Genes negatively regulated (1):
RBR1

Microarray analysis - wt vs TF mutant (indirect evidence; PMID 15190011). Strain SC5314. Condition: Alkaline pH (7.4). Genes negatively regulated (1):
PHO113

Microarray analysis - wt vs TF mutant (indirect evidence; PMID 15190012). Strain SC5314. Condition: Alkaline pH (7.4). Genes negatively regulated (1):
PHO113

Microarray analysis - wt vs TF mutant (indirect evidence; PMID 15190013). Strain SC5314. Condition: Alkaline pH (7.4). Genes negatively regulated (1):
PHO113

Microarray analysis - wt vs TF mutant (indirect evidence; PMID 15190014). Strain SC5314. Condition: Alkaline pH (7.4). Genes negatively regulated (1):
RBR2

Microarray analysis - wt vs TF mutant (indirect evidence; PMID 15190015). Strain SC5314. Condition: Alkaline pH (7.4). Genes negatively regulated (1):
RBR3

Microarray analysis - wt vs TF mutant (indirect evidence; PMID 15190016). Strain SC5314. Condition: Alkaline pH (7.4). Genes negatively regulated (1):
CHS1

Microarray analysis - wt vs TF mutant (indirect evidence; PMID 15190017). Strain SC5314. Condition: Alkaline pH (7.4). Genes negatively regulated (1):
PGA6

Microarray analysis - wt vs TF mutant (indirect evidence; PMID 15190018). Strain SC5314. Condition: Alkaline pH (7.4). Genes negatively regulated (1):
INT1

Microarray analysis - wt vs TF mutant (indirect evidence; PMID 15190019). Strain SC5314. Condition: Alkaline pH (7.4). Genes negatively regulated (1):
RAX2

Microarray analysis - wt vs TF mutant (indirect evidence; PMID 15190020). Strain SC5314. Condition: Alkaline pH (7.4). Genes negatively regulated (1):
IFF5

Microarray analysis - wt vs TF mutant (indirect evidence; PMID 15190021). Strain SC5314. Condition: Alkaline pH (7.4). Genes negatively regulated (1):
FIG1

Microarray analysis - wt vs TF mutant (indirect evidence; PMID 15190022). Strain SC5314. Condition: Alkaline pH (7.4). Genes negatively regulated (1):
MSB2

Microarray analysis - wt vs TF mutant (indirect evidence; PMID 15190023). Strain SC5314. Condition: Alkaline pH (7.4). Genes negatively regulated (1):
SIZ1

Microarray analysis - wt vs TF mutant (indirect evidence; PMID 15190024). Strain SC5314. Condition: Alkaline pH (7.4). Genes negatively regulated (1):
PGA52

Microarray analysis - wt vs TF mutant (indirect evidence; PMID 15190025). Strain SC5314. Condition: Alkaline pH (7.4). Genes negatively regulated (1):
SMI1B

Microarray analysis - wt vs TF mutant (indirect evidence; PMID 15190026). Strain SC5314. Condition: Alkaline pH (7.4). Genes negatively regulated (1):
RBE1

Microarray analysis - wt vs TF mutant (indirect evidence; PMID 15190027). Strain SC5314. Condition: Alkaline pH (7.4). Genes negatively regulated (1):
PIR1

Microarray analysis - wt vs TF mutant (indirect evidence; PMID 15190028). Strain SC5314. Condition: Alkaline pH (7.4). Genes negatively regulated (1):
ECM39

Microarray analysis - wt vs TF mutant (indirect evidence; PMID 15190029). Strain SC5314. Condition: Alkaline pH (7.4). Genes negatively regulated (1):
ALS4

Microarray analysis - wt vs TF mutant (indirect evidence; PMID 15190030). Strain SC5314. Condition: Alkaline pH (7.4). Genes negatively regulated (1):
KRE6

Microarray analysis - wt vs TF mutant (indirect evidence; PMID 15190031). Strain SC5314. Condition: Alkaline pH (7.4). Genes negatively regulated (1):
RBT4

Microarray analysis - wt vs TF mutant (indirect evidence; PMID 15190032). Strain SC5314. Condition: Alkaline pH (7.4). Genes negatively regulated (1):
SIM1

Microarray analysis - wt vs TF mutant (indirect evidence; PMID 15190033). Strain SC5314. Condition: Alkaline pH (7.4). Genes negatively regulated (1):
CR_06980W_A

Northern blot - wt vs TF overexpression (indirect evidence; PMID 15190033). Strain SC5314. Condition: Growth at 25oC. Genes positively regulated (1):
HWP1

Northern blot - wt vs TF overexpression (indirect evidence; PMID 15190033). Strain SC5314. Condition: Growth at 37oC. Genes positively regulated (1):
HWP1

Northern blot - wt vs TF mutant (indirect evidence; PMID 15190033). Strain SC5314. Condition: Neutral pH. Genes negatively regulated (2):
NRG1, RBR1

Northern blot - wt vs TF overexpression (indirect evidence; PMID 15190033). Strain SC5314. Condition: Acidic pH (4.5). Genes negatively regulated (2):
NRG1, RBR1

RT-PCR - wt vs TF mutant (indirect evidence; PMID 15289560). Strain SC5314. Condition: Acidic pH (4.0). Genes negatively regulated (1):
KER1

RT-PCR - wt vs TF mutant (indirect evidence; PMID 15289560). Strain SC5314. Condition: Alkaline pH (7.5). Genes positively regulated (1):
KER1

RT-PCR - wt vs TF mutant (indirect evidence; PMID 15554973). Strain SC5314. Condition: Acidic pH (4.0). Genes positively regulated (6):
ASN1, CSA2, GCV2, HIS1, PRE1, RBT5

RT-PCR - wt vs TF mutant (indirect evidence; PMID 15554973). Strain SC5314. Condition: Alkaline pH (8.0). Genes negatively regulated (12):
CAT1, CRZ2, FMP45, FRE10, FRE3, GNP1, HGT17, JEN1, MDR1, PHO87, PHR2, PTR22

Northern blot - wt vs TF mutant (indirect evidence; PMID 15554973). Strain SC5314. Condition: Alkaline pH (8.0). Genes positively regulated (10):
CFL2, ECE1, ENA2, FRP2, HWP1, PRA1, RBT1, RBT5, SIT1, ZRT101

Northern blot - wt vs TF mutant (indirect evidence; PMID 15554973). Strain SC5314. Condition: Alkaline pH (8.0). Genes negatively regulated (2):
CRZ2, HGT17

RT-PCR - wt vs TF mutant (indirect evidence; PMID 15554973). Strain SC5314. Condition: Acidic pH (4.0). Genes negatively regulated (1):
RBR1

Northern blot - wt vs TF mutant (indirect evidence; PMID 17927701). Strain SC5314. Condition: Acidic pH (3.0). Genes negatively regulated (1):
CRZ2

lacZ - wt vs TF mutant (indirect evidence; PMID 18503007). Strain SC5314. Condition: Alkaline pH (8.0). Genes positively regulated (2):
CFL2, FRP1

Microarray analysis - wt vs TF mutant (indirect evidence; PMID 18627440). Strain SC5314. Condition: Control 37oC. Genes positively regulated (1):
FRK1

Microarray analysis - wt vs TF mutant (indirect evidence; PMID 18627441). Strain SC5314. Condition: Control 37oC. Genes positively regulated (1):
DNF1

Microarray analysis - wt vs TF mutant (indirect evidence; PMID 18627442). Strain SC5314. Condition: Control 37oC. Genes positively regulated (1):
TPS2

Microarray analysis - wt vs TF mutant (indirect evidence; PMID 18627443). Strain SC5314. Condition: Control 37oC. Genes positively regulated (1):
ALS3

Microarray analysis - wt vs TF mutant (indirect evidence; PMID 18627444). Strain SC5314. Condition: Control 37oC. Genes positively regulated (1):
C2_00690W_A

Microarray analysis - wt vs TF mutant (indirect evidence; PMID 18627447). Strain SC5314. Condition: Control 37oC. Genes positively regulated (1):
CFL11

Microarray analysis - wt vs TF mutant (indirect evidence; PMID 18627452). Strain SC5314. Condition: Control 37oC. Genes positively regulated (1):
C5_03960W_A

Microarray analysis - wt vs TF mutant (indirect evidence; PMID 18627454). Strain SC5314. Condition: Control 37oC. Genes positively regulated (1):
CBP1

Microarray analysis - wt vs TF mutant (indirect evidence; PMID 18627455). Strain SC5314. Condition: Control 37oC. Genes positively regulated (1):
C3_00130C_A

Microarray analysis - wt vs TF mutant (indirect evidence; PMID 18627457). Strain SC5314. Condition: Control 37oC. Genes positively regulated (1):
ATS1

Microarray analysis - wt vs TF mutant (indirect evidence; PMID 18627458). Strain SC5314. Condition: Control 37oC. Genes positively regulated (1):
MDG1

Microarray analysis - wt vs TF mutant (indirect evidence; PMID 18627459). Strain SC5314. Condition: Control 37oC. Genes positively regulated (1):
CFL1

Microarray analysis - wt vs TF mutant (indirect evidence; PMID 18627460). Strain SC5314. Condition: Control 37oC. Genes positively regulated (1):
PGA4

Microarray analysis - wt vs TF mutant (indirect evidence; PMID 18627461). Strain SC5314. Condition: Control 37oC. Genes positively regulated (1):
RAD51

Microarray analysis - wt vs TF mutant (indirect evidence; PMID 18627462). Strain SC5314. Condition: Control 37oC. Genes positively regulated (1):
CTR2

Microarray analysis - wt vs TF mutant (indirect evidence; PMID 18627463). Strain SC5314. Condition: Control 37oC. Genes positively regulated (1):
C4_07260W_A

Microarray analysis - wt vs TF mutant (indirect evidence; PMID 18627464). Strain SC5314. Condition: Control 37oC. Genes positively regulated (1):
C2_08660C_A

Microarray analysis - wt vs TF mutant (indirect evidence; PMID 18627465). Strain SC5314. Condition: Control 37oC. Genes positively regulated (1):
RPM2

Microarray analysis - wt vs TF mutant (indirect evidence; PMID 18627466). Strain SC5314. Condition: Control 37oC. Genes positively regulated (1):
CR_02430C_A

Microarray analysis - wt vs TF mutant (indirect evidence; PMID 18627467). Strain SC5314. Condition: Control 37oC. Genes positively regulated (1):
FGR43

Microarray analysis - wt vs TF mutant (indirect evidence; PMID 18627468). Strain SC5314. Condition: Control 37oC. Genes positively regulated (1):
CR_03690W_A

Microarray analysis - wt vs TF mutant (indirect evidence; PMID 18627469). Strain SC5314. Condition: Control 37oC. Genes positively regulated (1):
CR_01720W_A

Microarray analysis - wt vs TF mutant (indirect evidence; PMID 18627470). Strain SC5314. Condition: Control 37oC. Genes positively regulated (1):
UGT51C1

Microarray analysis - wt vs TF mutant (indirect evidence; PMID 18627472). Strain SC5314. Condition: Control 37oC. Genes positively regulated (1):
C3_05410W_A

Microarray analysis - wt vs TF mutant (indirect evidence; PMID 18627473). Strain SC5314. Condition: Control 37oC. Genes positively regulated (1):
CDC5

Microarray analysis - wt vs TF mutant (indirect evidence; PMID 18627474). Strain SC5314. Condition: Control 37oC. Genes positively regulated (1):
HST2

Microarray analysis - wt vs TF mutant (indirect evidence; PMID 18627475). Strain SC5314. Condition: Control 37oC. Genes positively regulated (1):
TERT

Microarray analysis - wt vs TF mutant (indirect evidence; PMID 18627476). Strain SC5314. Condition: Control 37oC. Genes positively regulated (1):
RDH54

Microarray analysis - wt vs TF mutant (indirect evidence; PMID 18627477). Strain SC5314. Condition: Control 37oC. Genes positively regulated (1):
ERG7

Microarray analysis - wt vs TF mutant (indirect evidence; PMID 18627479). Strain SC5314. Condition: Control 37oC. Genes positively regulated (1):
LSP1

Microarray analysis - wt vs TF mutant (indirect evidence; PMID 18627480). Strain SC5314. Condition: Control 37oC. Genes positively regulated (1):
CR_09100C_A

Microarray analysis - wt vs TF mutant (indirect evidence; PMID 18627481). Strain SC5314. Condition: Control 37oC. Genes positively regulated (1):
C2_04340C_A

Microarray analysis - wt vs TF mutant (indirect evidence; PMID 18627482). Strain SC5314. Condition: Control 37oC. Genes positively regulated (1):
CTR2

Microarray analysis - wt vs TF mutant (indirect evidence; PMID 18627483). Strain SC5314. Condition: Control 37oC. Genes positively regulated (1):
C4_03680C_A

Microarray analysis - wt vs TF mutant (indirect evidence; PMID 18627484). Strain SC5314. Condition: Control 37oC. Genes positively regulated (1):
C4_03770W_A

Microarray analysis - wt vs TF mutant (indirect evidence; PMID 18627485). Strain SC5314. Condition: Control 37oC. Genes positively regulated (1):
C7_04280C_A

Microarray analysis - wt vs TF mutant (indirect evidence; PMID 18627487). Strain SC5314. Condition: Control 37oC. Genes positively regulated (1):
CPY1

Microarray analysis - wt vs TF mutant (indirect evidence; PMID 18627488). Strain SC5314. Condition: Control 37oC. Genes positively regulated (1):
EXO84

Microarray analysis - wt vs TF mutant (indirect evidence; PMID 18627489). Strain SC5314. Condition: Control 37oC. Genes positively regulated (1):
C4_05400C_A

Microarray analysis - wt vs TF mutant (indirect evidence; PMID 18627490). Strain SC5314. Condition: Control 37oC. Genes positively regulated (1):
C1_11940C_A

Microarray analysis - wt vs TF mutant (indirect evidence; PMID 18627491). Strain SC5314. Condition: Control 37oC. Genes positively regulated (1):
SEC5

Microarray analysis - wt vs TF mutant (indirect evidence; PMID 18627492). Strain SC5314. Condition: Control 37oC. Genes positively regulated (1):
IHD1

Microarray analysis - wt vs TF mutant (indirect evidence; PMID 18627493). Strain SC5314. Condition: Control 37oC. Genes positively regulated (1):
PTH1

Microarray analysis - wt vs TF mutant (indirect evidence; PMID 18627494). Strain SC5314. Condition: Control 37oC. Genes positively regulated (1):
C2_09110C_A

Microarray analysis - wt vs TF mutant (indirect evidence; PMID 18627495). Strain SC5314. Condition: Control 37oC. Genes positively regulated (1):
C1_07640C_A

Microarray analysis - wt vs TF mutant (indirect evidence; PMID 18627496). Strain SC5314. Condition: Control 37oC. Genes positively regulated (1):
C2_02050C_A

Microarray analysis - wt vs TF mutant (indirect evidence; PMID 18627497). Strain SC5314. Condition: Control 37oC. Genes positively regulated (1):
ENG1

Microarray analysis - wt vs TF mutant (indirect evidence; PMID 18627498). Strain SC5314. Condition: Control 37oC. Genes positively regulated (1):
C5_02680W_A

Microarray analysis - wt vs TF mutant (indirect evidence; PMID 18627499). Strain SC5314. Condition: Control 37oC. Genes positively regulated (1):
CR_10800C_A

Microarray analysis - wt vs TF mutant (indirect evidence; PMID 18627500). Strain SC5314. Condition: Control 37oC. Genes positively regulated (1):
C2_09880C_A

Microarray analysis - wt vs TF mutant (indirect evidence; PMID 18627501). Strain SC5314. Condition: Control 37oC. Genes positively regulated (1):
HYR3

Microarray analysis - wt vs TF mutant (indirect evidence; PMID 18627502). Strain SC5314. Condition: Control 37oC. Genes positively regulated (1):
HGT18

Microarray analysis - wt vs TF mutant (indirect evidence; PMID 18627503). Strain SC5314. Condition: Control 37oC. Genes positively regulated (1):
C4_04760C_A

Microarray analysis - wt vs TF mutant (indirect evidence; PMID 18627504). Strain SC5314. Condition: Control 37oC. Genes positively regulated (1):
C3_07920W_A

Microarray analysis - wt vs TF mutant (indirect evidence; PMID 18627505). Strain SC5314. Condition: Control 37oC. Genes positively regulated (1):
C7_02290W_A

Microarray analysis - wt vs TF mutant (indirect evidence; PMID 18627507). Strain SC5314. Condition: Control 37oC. Genes positively regulated (1):
MNN46

Microarray analysis - wt vs TF mutant (indirect evidence; PMID 18627508). Strain SC5314. Condition: Control 37oC. Genes positively regulated (1):
C2_09870W_A

Microarray analysis - wt vs TF mutant (indirect evidence; PMID 18627509). Strain SC5314. Condition: Control 37oC. Genes positively regulated (1):
CR_00060C_A

Microarray analysis - wt vs TF mutant (indirect evidence; PMID 18627510). Strain SC5314. Condition: Control 37oC. Genes positively regulated (1):
FAB1

Microarray analysis - wt vs TF mutant (indirect evidence; PMID 18627511). Strain SC5314. Condition: Control 37oC. Genes positively regulated (1):
C5_00060C_A

Microarray analysis - wt vs TF mutant (indirect evidence; PMID 18627512). Strain SC5314. Condition: Control 37oC. Genes positively regulated (1):
HGT18

Microarray analysis - wt vs TF mutant (indirect evidence; PMID 18627513). Strain SC5314. Condition: Control 37oC. Genes positively regulated (1):
CR_04150W_A

Microarray analysis - wt vs TF mutant (indirect evidence; PMID 18627514). Strain SC5314. Condition: Control 37oC. Genes positively regulated (1):
C1_04790W_A

Microarray analysis - wt vs TF mutant (indirect evidence; PMID 18627515). Strain SC5314. Condition: Control 37oC. Genes positively regulated (1):
NCR1

Microarray analysis - wt vs TF mutant (indirect evidence; PMID 18627516). Strain SC5314. Condition: Control 37oC. Genes positively regulated (1):
CR_07910C_A

Microarray analysis - wt vs TF mutant (indirect evidence; PMID 18627517). Strain SC5314. Condition: Control 37oC. Genes positively regulated (1):
SUR7

Microarray analysis - wt vs TF mutant (indirect evidence; PMID 18627518). Strain SC5314. Condition: Control 37oC. Genes positively regulated (1):
C3_04720C_A

Microarray analysis - wt vs TF mutant (indirect evidence; PMID 18627519). Strain SC5314. Condition: Control 37oC. Genes positively regulated (1):
VHR1

Microarray analysis - wt vs TF mutant (indirect evidence; PMID 18627520). Strain SC5314. Condition: Control 37oC. Genes positively regulated (1):
CPA2

Microarray analysis - wt vs TF mutant (indirect evidence; PMID 18627521). Strain SC5314. Condition: Control 37oC. Genes positively regulated (1):
C1_10230C_A

Microarray analysis - wt vs TF mutant (indirect evidence; PMID 18627522). Strain SC5314. Condition: Control 37oC. Genes positively regulated (1):
PGA31

Microarray analysis - wt vs TF mutant (indirect evidence; PMID 18627523). Strain SC5314. Condition: Control 37oC. Genes positively regulated (1):
C1_06360W_A

Microarray analysis - wt vs TF mutant (indirect evidence; PMID 18627524). Strain SC5314. Condition: Control 37oC. Genes positively regulated (1):
CSP2

Microarray analysis - wt vs TF mutant (indirect evidence; PMID 18627525). Strain SC5314. Condition: Control 37oC. Genes positively regulated (1):
DNF2

Microarray analysis - wt vs TF mutant (indirect evidence; PMID 18627526). Strain SC5314. Condition: Control 37oC. Genes positively regulated (1):
APE3

Microarray analysis - wt vs TF mutant (indirect evidence; PMID 18627527). Strain SC5314. Condition: Control 37oC. Genes positively regulated (1):
MYO2

Microarray analysis - wt vs TF mutant (indirect evidence; PMID 18627528). Strain SC5314. Condition: Control 37oC. Genes positively regulated (1):
CR_02460W_A

Microarray analysis - wt vs TF mutant (indirect evidence; PMID 18627529). Strain SC5314. Condition: Control 37oC. Genes positively regulated (1):
C2_09760W_A

Microarray analysis - wt vs TF mutant (indirect evidence; PMID 18627530). Strain SC5314. Condition: Control 37oC. Genes positively regulated (1):
KIP2

Microarray analysis - wt vs TF mutant (indirect evidence; PMID 18627531). Strain SC5314. Condition: Control 37oC. Genes positively regulated (1):
HOT1

Microarray analysis - wt vs TF mutant (indirect evidence; PMID 18627532). Strain SC5314. Condition: Control 37oC. Genes positively regulated (1):
THI13

Microarray analysis - wt vs TF mutant (indirect evidence; PMID 18627533). Strain SC5314. Condition: Control 37oC. Genes positively regulated (1):
TFB3

Microarray analysis - wt vs TF mutant (indirect evidence; PMID 18627534). Strain SC5314. Condition: Control 37oC. Genes positively regulated (1):
LEM3

Microarray analysis - wt vs TF mutant (indirect evidence; PMID 18627535). Strain SC5314. Condition: Control 37oC. Genes positively regulated (1):
VID27

Microarray analysis - wt vs TF mutant (indirect evidence; PMID 18627536). Strain SC5314. Condition: Control 37oC. Genes positively regulated (1):
C1_11670W_A

Microarray analysis - wt vs TF mutant (indirect evidence; PMID 18627537). Strain SC5314. Condition: Control 37oC. Genes positively regulated (1):
C3_07910W_A

Microarray analysis - wt vs TF mutant (indirect evidence; PMID 18627538). Strain SC5314. Condition: Control 37oC. Genes positively regulated (1):
VPS41

Microarray analysis - wt vs TF mutant (indirect evidence; PMID 18627539). Strain SC5314. Condition: Control 37oC. Genes positively regulated (1):
IST2

Microarray analysis - wt vs TF mutant (indirect evidence; PMID 18627540). Strain SC5314. Condition: Control 37oC. Genes positively regulated (1):
TRM12

Microarray analysis - wt vs TF mutant (indirect evidence; PMID 18627541). Strain SC5314. Condition: Control 37oC. Genes positively regulated (1):
EIS1

Microarray analysis - wt vs TF mutant (indirect evidence; PMID 18627542). Strain SC5314. Condition: Control 37oC. Genes positively regulated (1):
SNG3

Microarray analysis - wt vs TF mutant (indirect evidence; PMID 18627544). Strain SC5314. Condition: Control 37oC. Genes positively regulated (1):
GDI1

Microarray analysis - wt vs TF mutant (indirect evidence; PMID 18627545). Strain SC5314. Condition: Control 37oC. Genes positively regulated (1):
TOM1

Microarray analysis - wt vs TF mutant (indirect evidence; PMID 18627546). Strain SC5314. Condition: Control 37oC. Genes positively regulated (1):
GYP5

Microarray analysis - wt vs TF mutant (indirect evidence; PMID 18627547). Strain SC5314. Condition: Control 37oC. Genes positively regulated (1):
C4_00050W_A

Microarray analysis - wt vs TF mutant (indirect evidence; PMID 18627548). Strain SC5314. Condition: Control 37oC. Genes positively regulated (1):
CDR1

Microarray analysis - wt vs TF mutant (indirect evidence; PMID 18627549). Strain SC5314. Condition: Control 37oC. Genes positively regulated (1):
C6_03150C_A

Microarray analysis - wt vs TF mutant (indirect evidence; PMID 18627550). Strain SC5314. Condition: Control 37oC. Genes positively regulated (1):
SAL6

Microarray analysis - wt vs TF mutant (indirect evidence; PMID 18627551). Strain SC5314. Condition: Control 37oC. Genes positively regulated (1):
C3_07740W_A

Microarray analysis - wt vs TF mutant (indirect evidence; PMID 18627552). Strain SC5314. Condition: Control 37oC. Genes positively regulated (1):
FLO9

Microarray analysis - wt vs TF mutant (indirect evidence; PMID 18627553). Strain SC5314. Condition: Control 37oC. Genes positively regulated (1):
CR_03020C_A

Microarray analysis - wt vs TF mutant (indirect evidence; PMID 18627554). Strain SC5314. Condition: Control 37oC. Genes positively regulated (1):
CR_07920W_A

Microarray analysis - wt vs TF mutant (indirect evidence; PMID 18627555). Strain SC5314. Condition: Control 37oC. Genes positively regulated (1):
CR_03020C_A

Microarray analysis - wt vs TF mutant (indirect evidence; PMID 18627556). Strain SC5314. Condition: Control 37oC. Genes positively regulated (1):
NIP100

Microarray analysis - wt vs TF mutant (indirect evidence; PMID 18627557). Strain SC5314. Condition: Control 37oC. Genes positively regulated (1):
BIO3

Microarray analysis - wt vs TF mutant (indirect evidence; PMID 18627558). Strain SC5314. Condition: Control 37oC. Genes positively regulated (1):
C2_00230W_A

Microarray analysis - wt vs TF mutant (indirect evidence; PMID 18627559). Strain SC5314. Condition: Control 37oC. Genes positively regulated (1):
BNI1

Microarray analysis - wt vs TF mutant (indirect evidence; PMID 18627560). Strain SC5314. Condition: Control 37oC. Genes positively regulated (1):
C4_02510W_A

Microarray analysis - wt vs TF mutant (indirect evidence; PMID 18627561). Strain SC5314. Condition: Control 37oC. Genes positively regulated (1):
PGA54

Microarray analysis - wt vs TF mutant (indirect evidence; PMID 18627563). Strain SC5314. Condition: Control 37oC. Genes positively regulated (1):
KIN3

Microarray analysis - wt vs TF mutant (indirect evidence; PMID 18627564). Strain SC5314. Condition: Control 37oC. Genes positively regulated (1):
C1_05950C_A

Microarray analysis - wt vs TF mutant (indirect evidence; PMID 18627565). Strain SC5314. Condition: Control 37oC. Genes positively regulated (1):
YCK2

Microarray analysis - wt vs TF mutant (indirect evidence; PMID 18627566). Strain SC5314. Condition: Control 37oC. Genes positively regulated (1):
SPT6

Microarray analysis - wt vs TF mutant (indirect evidence; PMID 18627567). Strain SC5314. Condition: Control 37oC. Genes positively regulated (1):
C3_00030C_A

Microarray analysis - wt vs TF mutant (indirect evidence; PMID 18627568). Strain SC5314. Condition: Control 37oC. Genes positively regulated (1):
C3_03230C_A

Microarray analysis - wt vs TF mutant (indirect evidence; PMID 18627569). Strain SC5314. Condition: Control 37oC. Genes positively regulated (1):
C1_03120W_A

Microarray analysis - wt vs TF mutant (indirect evidence; PMID 18627570). Strain SC5314. Condition: Control 37oC. Genes positively regulated (1):
TAF145

Microarray analysis - wt vs TF mutant (indirect evidence; PMID 18627571). Strain SC5314. Condition: Control 37oC. Genes positively regulated (1):
USO6

Microarray analysis - wt vs TF mutant (indirect evidence; PMID 18627572). Strain SC5314. Condition: Control 37oC. Genes positively regulated (1):
C5_03800W_A

Microarray analysis - wt vs TF mutant (indirect evidence; PMID 18627573). Strain SC5314. Condition: Control 37oC. Genes positively regulated (1):
C1_05450W_A

Microarray analysis - wt vs TF mutant (indirect evidence; PMID 18627574). Strain SC5314. Condition: Control 37oC. Genes positively regulated (1):
C1_06320W_A

Microarray analysis - wt vs TF mutant (indirect evidence; PMID 18627575). Strain SC5314. Condition: Control 37oC. Genes positively regulated (1):
CR_07110C_A

Microarray analysis - wt vs TF mutant (indirect evidence; PMID 18627576). Strain SC5314. Condition: Control 37oC. Genes positively regulated (1):
CDC20

Microarray analysis - wt vs TF mutant (indirect evidence; PMID 18627577). Strain SC5314. Condition: Control 37oC. Genes positively regulated (1):
C4_06950W_A

Microarray analysis - wt vs TF mutant (indirect evidence; PMID 18627578). Strain SC5314. Condition: Control 37oC. Genes positively regulated (1):
C4_01720C_A

Microarray analysis - wt vs TF mutant (indirect evidence; PMID 18627579). Strain SC5314. Condition: Control 37oC. Genes positively regulated (1):
THI6

Microarray analysis - wt vs TF mutant (indirect evidence; PMID 18627580). Strain SC5314. Condition: Control 37oC. Genes positively regulated (1):
FGR34

Microarray analysis - wt vs TF mutant (indirect evidence; PMID 18627581). Strain SC5314. Condition: Control 37oC. Genes negatively regulated (1):
CR_07670W_A

Microarray analysis - wt vs TF mutant (indirect evidence; PMID 18627582). Strain SC5314. Condition: Control 37oC. Genes negatively regulated (1):
C2_06950C_A

Microarray analysis - wt vs TF mutant (indirect evidence; PMID 18627583). Strain SC5314. Condition: Control 37oC. Genes negatively regulated (1):
PRP39

Microarray analysis - wt vs TF mutant (indirect evidence; PMID 18627585). Strain SC5314. Condition: Control 37oC. Genes negatively regulated (1):
C2_05840W_A
